Relations of Homo sapiens RPIA in HumanCyc, through Pathway Commons
The pairs below are inferred automatically from reactions and complexes. Any citations are for those, not for the pair itself.

RPIA catalyses a step that follows the step catalysed by FGGY [PMID 14988808, 27909055]; PGD [PMID 3858849, 3932573, 3994686, 4382012, 8978909, 9920387 and 2 more].
RPIA catalyses a step that precedes the step catalysed by PRPS1 [PMID 4328836, 8253776, 14988808]; PRPS1L1 [PMID 4328836, 14988808]; PRPS2 [PMID 4328836, 8253776, 14988808].